Signaling by FGFR1 amplification mutants

Organism: Homo sapiens
Source: Reactome R-HSA-1839120

Parent pathway: FGFR1 mutant receptor activation

Amplification or activation of FGFR1 has been reported in lung cancer (Weiss, 2001; Marek, 2009; Dutt, 2011), breast cancer (Reis-Filho, 2006; Turner, 2010), oral squamous carcinoma (Freier, 2007), esophageal squamous cell carcinomas (Ishizuka, 2002), ovarian cancer (Gorringe, 2007), bladder cancer (Simon, 2001), prostate cancer (Edwards, 2003; Acevedo, 2007) and rhabodomyosarcoma (Missiaglia, 2009). Unlike the case for FGFR2 amplifications, FGFR1 amplifications are not associated with additional point mutations and affect signaling without altering the intrinsic kinase activity of the receptor. Overexpressed FGFR1 appears to signal at a basal level in a ligand-independent fashion, but is also able to be stimulated by exogenous ligand. Downstream activation may be the result of aberrant paracrine or autocrine stimulation (reviewed in Turner and Gross, 2010; Greulich and Pollock, 2011). FGFR1 amplification has not been conclusively demonstrated to be the causative oncogenic agent in all of the cancer types mentioned above, and other genes in the 8p11 region may also be candidates in some cases (Bass, 2009; Bernard-Pierrot, 2008; Ray, 2004).
References, PMID: 16807070, 21666749, 14614009, 19801978, 14729606, 20179196, 21367659, 19235922, 11389083, 21160078, 18068632, 12147242, 18849352, 20094046, 17121884, 18757432, 17699850

Steps in order:

(1) Ligand-independent dimerization of overexpressed FGFR1c
FGFR1-amplified lung cancer and breast cancer cells show strong phosphorylation of FGFR1 and do not show elevated levels of FGF ligand, suggesting that these receptors can undergo ligand-independent activation. Phosphorylation is enhanced in the presence of exogenous ligand, supporting the notion that overexpressed FGFR1 can be activated by both ligand- and ligand-independent pathways (Koziczak, 2004; Dutt, 2008; Weiss, 2010). The biochemical consequences of overexpression of FGFR1 in other cancer types remain to be determined (reviewed in Turner and Gross, 2010; Wesche, 2011.
Equation: 2 FGFR1-1 => FGFR1c homodimer
Compartment: plasma membrane
Where:
  FGFR1c homodimer = complex of 2 FGFR1-1
References, PMID: 21160078, 15116089, 21711248, 21666749, 20094046
Followed by: step 2

(2) Ligand-independent phosphorylation of overexpressed FGFR1c
FGFR1-amplified lung cancer and breast cancer cells show strong phosphorylation of FGFR1 and do not show elevated levels of FGF ligand, suggesting that these receptors can undergo ligand-independent activation. Phosphorylation is enhanced in the presence of exogenous ligand, supporting the notion that overexpressed FGFR1 can be activated by both ligand- and ligand-independent pathways (Koziczak, 2004; Dutt, 2008; Weiss, 2010). The biochemical consequences of overexpression of FGFR1 in other cancer types remain to be determined (reviewed in Turner and Gross, 2010; Wesche, 2011.
Equation: FGFR1c homodimer [plasma membrane] + 16 ATP [cytosol] => Activated overexpressed FGFR1c homodimer [plasma membrane] + 16 ADP [cytosol]
Enzyme or catalyst: FGFR1c homodimer [plasma membrane], protein tyrosine kinase activity (EC 2.7.10.2)
Where:
  Activated overexpressed FGFR1c homodimer = complex of 2 p-8Y-FGFR1c
  p-8Y-FGFR1c: with O4'-phospho-L-tyrosine at 463, O4'-phospho-L-tyrosine at 583, O4'-phospho-L-tyrosine at 585, O4'-phospho-L-tyrosine at 653, O4'-phospho-L-tyrosine at 654, O4'-phospho-L-tyrosine at 730, O4'-phospho-L-tyrosine at 766, O4'-phospho-L-tyrosine at 776
References, PMID: 21160078, 15116089, 21711248, 21666749, 20094046

(3) Ligand-independent dimerization of overexpressed FGFR1b
FGFR1-amplified lung cancer and breast cancer cells show strong phosphorylation of FGFR1 and do not show elevated levels of FGF ligand, suggesting that these receptors can undergo ligand-independent activation. Phosphorylation is enhanced in the presence of exogenous ligand, supporting the notion that overexpressed FGFR1 can be activated by both ligand- and ligand-independent pathways (Koziczak, 2004; Dutt, 2008; Weiss, 2010). The biochemical consequences of overexpression of FGFR1 in other cancer types remain to be determined (reviewed in Turner and Gross, 2010; Wesche, 2011.
Equation: 2 FGFR1b => FGFR1b homodimer
Compartment: plasma membrane
Where:
  FGFR1b homodimer = complex of 2 FGFR1b
References, PMID: 21160078, 15116089, 21711248, 21666749, 20094046
Followed by: step 5, step 4

(4) Tyrosine kinase inhibitors bind and inhibit overexpressed FGFR1 dimers
Treatment of FGFR1-amplified lung and breast cancer cell lines with the in vitro reagents PD173704, SU5402 and FIIN-1 inhibits proliferation, while cells expressing wild-type levels of FGFR1 are insensitive to inhibitors, suggesting that amplified FGFR1 may be a suitable therapeutic target in some cancer lines (Weiss, 2010; Reis-Filho, 2006; Dutt, 2011; Turner, 2010). In fact, a number of other small molecule inhibitors, including Dovitinib and AZD4547, are currently in clinical trials for treatment of FGFR1-amplified cancers (reviewed in Turner and Grose, 2010; Wesche, 2011; http://ClinicalTrials.gov)
Equation: 2 Tyrosine kinase inhibitors of overexpressed FGFR1 [cytosol] + Overexpressed FGFR1 homodimers [plasma membrane] => Overexpressed FGFR1:TKIs [plasma membrane]
Where:
  Tyrosine kinase inhibitors of overexpressed FGFR1 = any of TKI258, E3810, AZD4547, PD173074, BGJ398, SU5402, Brivanib, BMS 582664, AZ 2171
  TKI258 = dovitinib [Guide to Pharmacology:5962]
  E3810 = lucitanib [Guide to Pharmacology:7649]
  AZD4547 = AZD4547 [Guide to Pharmacology:7707]
  PD173074 = PD173074 [Guide to Pharmacology:5037]
  BGJ398 = BGJ-398 [Guide to Pharmacology:7877]
  SU5402 = SU5402 [PubChem Compound:5289418]
  Brivanib = brivanib [Guide to Pharmacology:5671]
  BMS 582664 = brivanib alaninate [Guide to Pharmacology:8097]
  AZ 2171 = cediranib [Guide to Pharmacology:5664]
  Overexpressed FGFR1 homodimers = any of FGFR1b homodimer, FGFR1c homodimer
  Overexpressed FGFR1:TKIs = complex of 2 Tyrosine kinase inhibitors of overexpressed FGFR1, Overexpressed FGFR1 homodimers
References, PMID: 21160078, 21711248, 21666749, 17121884, 20094046, 20179196

(5) Ligand-independent phosphorylation of overexpressed FGFR1
FGFR1-amplified lung cancer and breast cancer cells show strong phosphorylation of FGFR1 and do not show elevated levels of FGF ligand, suggesting that these receptors can undergo ligand-independent activation. Phosphorylation is enhanced in the presence of exogenous ligand, supporting the notion that overexpressed FGFR1 can be activated by both ligand- and ligand-independent pathways (Koziczak, 2004; Dutt, 2008; Weiss, 2010). The biochemical consequences of overexpression of FGFR1 in other cancer types remain to be determined (reviewed in Turner and Gross, 2010; Wesche, 2011.
Equation: FGFR1b homodimer [plasma membrane] + 16 ATP [cytosol] => 16 ADP [cytosol] + Activated overexpressed FGFR1b homodimer [plasma membrane]
Enzyme or catalyst: FGFR1b homodimer [plasma membrane], protein tyrosine kinase activity (EC 2.7.10.2)
Where:
  Activated overexpressed FGFR1b homodimer = complex of 2 p-8Y-FGFR1b
  p-8Y-FGFR1b: with O4'-phospho-L-tyrosine at 463, O4'-phospho-L-tyrosine at 583, O4'-phospho-L-tyrosine at 585, O4'-phospho-L-tyrosine at 653, O4'-phospho-L-tyrosine at 654, O4'-phospho-L-tyrosine at 730, O4'-phospho-L-tyrosine at 766, O4'-phospho-L-tyrosine at 776
References, PMID: 21160078, 15116089, 21711248, 21666749, 20094046

Participating genes (1): FGFR1